A KEGG ortholog group

Pathways:
- Efferocytosis (map04148)

Functional classification:
- KEGG Orthology (KO) > Brite Hierarchies > Protein families: signaling and cellular processes > Ion channels
- Ion channels > Chloride channels > Chloride channel, calcium-activated (CaCC)

This ortholog is anoctamin-4.
KEGG ortholog K19499
Symbol: ANO4, TMEM16D

Genes in model organisms:
- Homo sapiens (human): ANO4
- Mus musculus (house mouse): Ano4
- Drosophila melanogaster (fruit fly): CG6938
- Rattus norvegicus (rat): Ano4

Cross-references:
- GO: 0005229 0017128
- TC: 1.A.17.1.23

References:
- Maniero C et al. Role of ANO4 in regulation of aldosterone secretion in the zona glomerulosa of the human adrenal gland. Lancet 385 Suppl 1:S62 (2015) doi:10.1016/S0140-6736(15)60377-4
- Suzuki J et al. Calcium-dependent phospholipid scramblase activity of TMEM16 protein family members. J Biol Chem 288:13305-16 (2013) doi:10.1074/jbc.M113.457937
